PSMD7 (Homo sapiens): relations recorded in Comparative Toxicogenomics Database
Pathway Commons computed the links between genes from records about chemicals. Many just mean that two genes share a chemical or a treatment in the cited papers.

PSMD7 has its expression controlled by INS [PMID 28628672]; NOG [PMID 27188386].
PSMD7 has its state changed by ABCC1 [PMID 12018890, 23052202, 26598702]; AQP9 [PMID 15336539, 16968895, 19100828, 23563754, 25953102, 26598702]; CSF3 [PMID 22940758, 26598702]; SLC2A1 [PMID 17064664, 26598702].
PSMD7 is affected by 2,4,6-tribromophenol [PMID 31675489]; 2,4-dibromophenyl 2,4,6-tribromophenyl ether [PMID 31675489]; 3-isobutyl-1-methyl-7H-xanthine [PMID 28628672]; 4,4'-sulfonyldiphenol [PMID 34186270]; Arsenic Trioxide [PMID 26598702, 29633893]; Bisphenol B [PMID 34186270]; CGP 52608 [PMID 28238834]; Copper [PMID 20971185]; Resveratrol [PMID 23557933]; acrolein [PMID 32699268]; all-trans-retinoic acid [PMID 17218384]; alpha-pinene [PMID 32699268]; benzatropine [PMID 34122009]; bisphenol A [PMID 21786754, 30903817, 31675489, 34186270]; bisphenol F [PMID 28628672, 34186270]; bortezomib [PMID 20977926]; clozapine [PMID 34122009]; cyclosporin A [PMID 20106945, 22147139]; dexamethasone [PMID 28628672]; dicrotophos [PMID 28302478]; disodium selenite [PMID 18175754]; dorsomorphin [PMID 27188386]; formaldehyde [PMID 20655997]; indometacin [PMID 28628672]; ivermectin [PMID 32959892].
PSMD7 is affected by methyl methanesulfonate [PMID 23649840]; methylmercury chloride [PMID 28001369]; ozone [PMID 32699268]; phenylmercury acetate [PMID 26272509, 27188386]; quinoline [PMID 18645022]; torcetrapib [PMID 23228038]; trichostatin A [PMID 28542535]; tunicamycin [PMID 29453283]; valproic acid [PMID 25979313, 26272509, 28001369]; volatile organic compound [PMID 32699268].
PSMD7 is in a complex with RORA.